Archaeosine-tRNA biosynthesis in Methanosphaera stadtmanae (strain ATCC 43021 / DSM 3091 / JCM 11832 / MCB-3)

Class: tRNA modification

Member: tRNA-guanine(15) transglycosylase, gene tgtA (Msp_0520), UniProt Q2NGY4, EC 2.4.2.48
  guanosine(15) in tRNA + 7-cyano-7-carbaguanine = 7-cyano-7-carbaguanosine(15) in tRNA + guanine [RHEA:43164]
  Cofactors: Zn(2+)
  Evidence for the pathway: by sequence model
